One subsystem of rhto, a genome-scale metabolic model of Rhodotorula toruloides: 17 reactions and 12 genes.

reaction | equation | compartment | EC | gene rule | PMID
aldehyde dehydrogenase (acetaldehyde, NADP) | acetaldehyde + H2O + NADP(+) -> acetate + 2 H+ + NADPH | cytoplasm | 1.2.1.4 | RHTO_04310 or RHTO_04425 or RHTO_05838 | -
aldehyde dehydrogenase (acetylaldehyde, NAD) | acetaldehyde + H2O + NAD -> acetate + 2 H+ + NADH | mitochondrion | 1.2.1.5 | RHTO_02062 or RHTO_04310 or RHTO_04425 or RHTO_05838 | -
aldehyde dehydrogenase (acetylaldehyde, NADP) | acetaldehyde + H2O + NADP(+) -> acetate + 2 H+ + NADPH | mitochondrion | 1.2.1.5 | RHTO_02062 or RHTO_04310 or RHTO_04425 or RHTO_05838 | -
aldehyde dehydrogenase (indole-3-acetaldehyde, NAD) | H2O + indol-3-ylacetaldehyde + NAD -> 2 H+ + indole-3-acetate + NADH | mitochondrion | 1.2.1.5 | RHTO_02062 or RHTO_04310 or RHTO_04425 or RHTO_05838 | -
aldehyde dehydrogenase (indole-3-acetaldehyde, NADP) | H2O + indol-3-ylacetaldehyde + NADP(+) -> 2 H+ + indole-3-acetate + NADPH | cytoplasm | 1.2.1.4 | RHTO_04310 or RHTO_04425 or RHTO_05838 | -
aldehyde dehydrogenase (indole-3-acetaldehyde, NADP) | H2O + indol-3-ylacetaldehyde + NADP(+) -> 2 H+ + indole-3-acetate + NADPH | mitochondrion | 1.2.1.5 | RHTO_02062 or RHTO_04310 or RHTO_04425 or RHTO_05838 | -
aldehyde dehydrogenase (phenylacetaldehyde, NAD) | H2O + NAD + phenylacetaldehyde -> 2 H+ + NADH + phenylacetic acid | cytoplasm | 1.2.1.3 | RHTO_04310 or RHTO_04425 or RHTO_05838 | -
Aminobutyraldehyde dehydrogenase | 4-aminobutanal + H2O + NAD -> gamma-aminobutyrate + 2 H+ + NADH | mitochondrion | 1.2.1.5 | RHTO_02062 or RHTO_04310 or RHTO_04425 or RHTO_05838 | -
spermidine synthase | putrescine + S-adenosylmethioninamine -> 5'-S-methyl-5'-thioadenosine + H+ + spermidine | cytoplasm | 2.5.1.16 | RHTO_04540 | -
spermine synthase | S-adenosylmethioninamine + spermidine -> 5'-S-methyl-5'-thioadenosine + H+ + spermine | cytoplasm | 2.5.1.22 | RHTO_04540 | -
poylamine oxidase | H2O + oxygen + spermine -> 3-aminopropanal + hydrogen peroxide + spermidine | cytoplasm | 1.5.3.17 | RHTO_05237 | -
aldehyde dehydrogenase (3-aminopropanal, NAD) | 3-aminopropanal + H2O + NAD -> beta-alanine + 2 H+ + NADH | cytoplasm | 1.2.1.3 | RHTO0S_21e01882g or RHTO_04310 or RHTO_04425 or RHTO_05680 or RHTO_05838 | -
pantothenate synthase | (R)-pantoate + ATP + beta-alanine -> (R)-pantothenate + AMP + diphosphate + H+ | cytoplasm | 6.3.2.1 | RHTO_03426 | -
acetaldehyde dehydrogenase | acetaldehyde + H2O + NAD -> acetate + H+ + NADH | cytoplasm | 1.2.1.3 | RHTO0S_21e01882g or RHTO_02062 or RHTO_04310 or RHTO_04425 or RHTO_05680 or RHTO_05838 | -
L-aspartate 1-carboxy-lyase (beta-alanine-forming) | H+ + L-aspartate -> beta-alanine + carbon dioxide | cytoplasm | 4.1.1.15 | RHTO_01440 or RHTO_03701 | -
4-aminobutyrate transaminase | 2-oxoglutarate + gamma-aminobutyrate -> L-glutamate + succinic semialdehyde | cytoplasm | 2.6.1.19 | RHTO_00202 | -
glutamate decarboxylase | H+ + L-glutamate -> carbon dioxide + gamma-aminobutyrate | cytoplasm | 4.1.1.15 | RHTO_01440 or RHTO_03701 | -

Genes: RHTO_00202, RHTO0S_21e01882g, RHTO_04310, RHTO_04425, RHTO_05680, RHTO_05838, RHTO_02062, RHTO_01440, RHTO_03701, RHTO_03426, RHTO_05237, RHTO_04540

Subsystem: beta-Alanine metabolism